RHEA:75795: nicotinate(out) + Na(+)(out) = nicotinate(in) + Na(+)(in)

Participants:
- nicotinate (outside): CHEBI:32544; formula C6H4NO2, charge -1; SMILES O=C([O-])c1cccnc1
- Na(+) [sodium(1+)] (outside): CHEBI:29101; formula Na, charge 1; SMILES [Na+]
- nicotinate (inside): CHEBI:32544; formula C6H4NO2, charge -1; SMILES O=C([O-])c1cccnc1
- Na(+) [sodium(1+)] (inside): CHEBI:29101; formula Na, charge 1; SMILES [Na+]
Reaction SMILES (left to right): O=C([O-])C1=CC=CN=C1.[Na+]>>O=C([O-])C1=CC=CN=C1.[Na+]
Status: approved, transport across a membrane, chemically balanced.
Cross-references: Reactome R-HSA-429749.5; Reactome R-HSA-8876312.3

Enzymes curated in Swiss-Prot (4 proteins, 4 organisms):
- Danio rerio (Zebrafish) (Brachydanio rerio): slc5a12, Sodium-coupled monocarboxylate transporter 2 (Q7T384; experimental; PMID:17255103)
- Bos taurus (Bovine): SLC5A12, Sodium-coupled monocarboxylate transporter 2 (A7MBD8; by similarity)
- Homo sapiens (Human): SLC5A12, Sodium-coupled monocarboxylate transporter 2 (Q1EHB4; by similarity)
- Mus musculus (Mouse): Slc5a12, Sodium-coupled monocarboxylate transporter 2 (Q49B93; curator inference; PMID:16104846)

Literature: PMID:17255103
